indoleacetate decarboxylase
KEGG ortholog K23384
Symbol: iad
EC: 4.1.1.115

## Reactions catalysed
  Indole-3-acetate <=> Skatole + CO2 (R12303)

## Pathways
  Tryptophan metabolism (map00380)

## Functional classification
  Enzymes > 4. Lyases > 4.1  Carbon-carbon lyases > 4.1.1  Carboxy-lyases > 4.1.1.115  indoleacetate decarboxylase

## Cross-references
  COG: COG1882

## References
  Liu D et al. Indoleacetate decarboxylase is a glycyl radical enzyme catalysing the formation of malodorant skatole. Nat Commun 9:4224 (2018) doi:10.1038/s41467-018-06627-x
